Candidate Homo sapiens genes, from OCR of the figure and alias matching: ERG, ACY1, KLHL27

Caption: Metabolic rewiring for high-level production of squalene in yeast. Schematic illustration of metabolic engineering strategies for squalene production from glucose, which include (i) optimizing the key rate-limiting enzyme expression by multiple integration (green box), (ii) controlling the competitive ergosterol biosynthesis pathway using the N-degron-dependent protein degradation system (gray box), and (iii) enhancing the availability of the precursor acetyl-CoA via the metabolic recycling of the surplus energy of LDs (yellow box). Specified pathways related to squalene biosynthesis are highlighted in different colored boxes (top), and corresponding metabolic engineering strategies are shown in boxes with the same color code (bottom). Solid lines or arrows indicate a single metabolic reaction, and dashed lines or arrows indicate multiple reactions. Increased and decreased proteins are shown in blue and red, respectively. G3P glycerol-3-phosphate, HMG-CoA 3-hydroxy-3-methylglutaryl-CoA, IPP isopentenyl pyrophosphate, DMAPP dimethylallyl pyrophosphate, GPP geranyl diphosphate, FPP farnesyl pyrophosphate, 2,3-OSQ 2,3-oxidosqualene, ERG ergosterol, DHAP dihydroxyacetone phosphate, DAG diacylglycerol, TAG triacylglycerol, FFA free fatty acid, tHmg1 truncated 3-hydroxy-3-methylglutaryl-CoA reductase 1, Erg1 squalene epoxidase, Tgl3/4 triacylglycerol lipase, Faa1/4 acyl-CoA synthetase, Upc2 sterol regulatory element-binding protein, SRE sterol regulatory element, UBI ubiquitin
Paper: Metabolic recycling of storage lipids promotes squalene biosynthesis in yeast. So-Hee Son, et al. Biotechnol Biofuels Bioprod. 2022;15:108. PMC9555684, F1
Pathway figure: Metabolic recycling of storage lipids promotes squalene biosynthesis in yeast
